Regulon: KipR regulon
Species: Bacillus pumilus SAFR-032
Database: RegPrecise 3
Biological process: Sporulation
Regulator family: IclR
Regulator locus tag: BPUM_0384
Regulog: KipR - Bacillales
Regulator type: Transcription factor
Regulation mode: repressor
Size: 6 genes in 1 operons
Method: comparative genomics reconstruction; positions are relative to the first gene's start codon

Regulated operons:
- ycsF-ycsG-ycsI-kipI-kipA-kipR. Site: GTTCCGTTATTCGGAAC at -33 (score 6). Genes: ycsF (BPUM_0379): Lactam utilization protein; ycsG (BPUM_0380): Mn2+/Fe2+ transporter, NRAMP family; ycsI (BPUM_0381): Hypothetical protein; kipI (BPUM_0382): Kinase A inhibitor; kipA (BPUM_0383): Putative hydrolase subunit antagonist of KipI; kipR (BPUM_0384): Transcriptional regulator of initiation of developmental transcription at the onset of sporulation, IclR family.
